Pathway: glycine biosynthesis
Organism: Helicobacter pylori (strain ATCC 700392 / 26695) (Campylobacter pylori)

Class: Amino-acid biosynthesis

Sub-pathway: glycine from L-serine
Step 1 of 1: Serine hydroxymethyltransferase, gene glyA (HP_0183), UniProt P56089, EC 2.1.2.1
  (6R)-5,10-methylene-5,6,7,8-tetrahydrofolate + glycine + H2O = (6S)-5,6,7,8-tetrahydrofolate + L-serine [RHEA:15481]
  Cofactors: pyridoxal 5'-phosphate
  Location: Cytoplasm
  Function: Catalyzes the reversible interconversion of serine and glycine with tetrahydrofolate (THF) serving as the one-carbon carrier. This reaction serves as the major source of one-carbon groups required for the biosynthesis of purines, thymidylate, methionine, and other important biomolecules. Also exhibits THF-independent aldolase activity toward beta-hydroxyamino acids, producing glycine and aldehydes, via a retro-aldol mechanism.
  Evidence for the pathway: by sequence model
